pdgf signaling pathway
Signed pathway graph from BioCarta. Organism: Homo sapiens.
Genes (21): CSNK2A1, ELK1, FOS, GRB2, HRAS, JAK1, JUN, MAP2K1, MAP2K4, MAP3K1, MAPK3, MAPK8, PDGFA, PDGFRA, PLCG1, PRRT2, RAF1, RASA1, SRF, STAT1, STAT3

- CSNK2A1 activates or gives rise to (+) SRF
- CSNK2A1 inhibits (-) JUN
- GTP activates or gives rise to (+) GDP; HRAS
- PIP2 activates or gives rise to (+) IP3; DAG
- IP3 activates or gives rise to (+) Ca2+
- Ca2+ activates or gives rise to (+) PKC
- PDGF/PDGF/PDGF R/PDGF R is a complex of PDGFRA, PDGFA
- PDGF/PDGF/PDGF R/PDGF R activates or gives rise to (+) SHC/GRB2/SOS-1; RASA1; PI3K; PLCG1; JAK1
- JAK1 activates or gives rise to (+) STAT3; STAT1
- STAT1/STAT3 is a complex of STAT3, STAT1
- STAT1/STAT3 activates or gives rise to (+) STAT1/STAT3
- PLCG1 activates or gives rise to (+) DAG
- DAG activates or gives rise to (+) PKC
- PKC activates or gives rise to (+) ELK1
- RASA1 activates or gives rise to (+) HRAS
- HRAS activates or gives rise to (+) RAF1; HRAS; MAP3K1; GDP
- MAP3K1 activates or gives rise to (+) MAP2K1; MAP2K4
- MAP2K4 activates or gives rise to (+) MAPK8
- MAPK8 activates or gives rise to (+) JUN
- RAF1 activates or gives rise to (+) MAP2K1
- MAP2K1 activates or gives rise to (+) MAPK3
- MAPK3 activates or gives rise to (+) ELK1; JUN; MAPK3
- ELK1 activates or gives rise to (+) FOS
- ELK-1/SRF/SRF is a complex of SRF, ELK1
- SHC/GRB2/SOS-1 activates or gives rise to (+) GDP
- AP-1 is a complex of FOS, JUN
- AP-1 activates transcription of (+) FOS